Organism: Homo sapiens
Source: iPTMnet

Substrates (phosphorylation sites) (1):
- ESR1 (estrogen receptor 1): S118 (SIGNOR); PMID 10949034

Enzyme: GTF2H2 (general transcription factor IIH subunit 2)
